propachlor
Rattus norvegicus, Comparative Toxicogenomics Database, MeSH C011088

Propachlor results in increased activity of protein:
- Cyp2b1 (PMID 10813365)
